Reaction catalysed:
- anthranilate + FADH2 + O2 = 3-hydroxyanthranilate + FAD + H2O + H(+)
Rhea reactions: anthranilate + FADH2 + O2 = 3-hydroxyanthranilate + FAD + H2O + H(+) (RHEA:27546)

Swiss-Prot proteins (1 in 1 organisms):
- Geobacillus thermodenitrificans (strain NG80-2): hpaH (A4IT51)

This is EC 1.14.14.8, anthranilate 3-monooxygenase (FAD).
Other names: anthranilate 3-hydroxylase; anthranilate hydroxylase
Class: Oxidoreductases (EC 1.-.-.-) > Acting on paired donors, with incorporation or reduction of molecular oxygen. The oxygen incorporated need not be derived from O2 (EC 1.14.-.-) > With reduced flavin or flavoprotein as one donor, and incorporation of one atom of oxygen (EC 1.14.14.-)
Comments:
- This enzyme, isolated from the bacterium Geobacillus thermodenitrificans, participates in the pathway of tryptophan degradation.
- The enzyme is part of a system that also includes a bifunctional riboflavin kinase/FMN adenylyltransferase and an FAD reductase, which ensures ample supply of FAD to the monooxygenase.
